Biotin biosynthesis in Helicobacter pylori (strain P12)

Class: Cofactor biosynthesis

Sub-pathway: biotin from 7,8-diaminononanoate
Step 2 of 2: Biotin synthase, gene bioB (HPP12_1379), UniProt B6JNP9, EC 2.8.1.6
  (4R,5S)-dethiobiotin + (sulfur carrier)-SH + 2 reduced [2Fe-2S]-[ferredoxin] + 2 S-adenosyl-L-methionine = (sulfur carrier)-H + biotin + 2 5'-deoxyadenosine + 2 L-methionine + 2 oxidized [2Fe-2S]-[ferredoxin] [RHEA:22060]
  Cofactors: [4Fe-4S] cluster, [2Fe-2S] cluster
  Evidence for the pathway: by sequence model
